Type: synthetic organic

Targets:
CCR2 [CCR2] (antagonist; pIC50 8.6; human; PMID 34141082)
CCR5 [CCR5] (antagonist; pIC50 7.1; human; PMID 34141082)

Ligand: BMS-753426